Calcineurin-NFAT pathway as an integrator of multiple signaling pathways in the pathogenesis of pulmonary hypertension (PH)
Regulation of Ca2+ Signaling in Pulmonary Hypertension. Amy L. Firth, et al. Korean J Physiol Pharmacol. 2013 Feb;17(1):1-8. PMC3579099, F1

The calcineurin-NFAT pathway as an integrator of multiple signaling pathways in the pathogenesis of pulmonary hypertension (PH). NFAT resides in the cytoplasm of resting cells in a phosphorylated and inactive state. Endothelial dysfunction occurs early in PH and results in an increased release of vasoconstrictors (Endothelin-1 [ET-1] and 5-Hydroxytryptamine [5-HT]) and decreased vasodilators (Prostaglandin [PGI2] and nitric oxide synthase [NOS]). These vasoconstrictors can stimulate phospholipase C (PLC) coupled cell surface receptors leading to mobilization of calcium ions (Ca2+) from intracellular stores via inositol trisphosphate (IP3). The elevated intracellular calcium ([Ca2+]i) can cause further Ca2+ influx via Ca2+ release-activated Ca2+ channels (CRAC). Addtionally, the down-regulation of Kv1.5 depolarized PASMC and will lead to the influx of via L-type voltage dependent Ca2+ channels (VDCC). The elevated [Ca2+]i activates phosphatase calcineurin which dephosphorylates NFAT allowing for its translocation to the nucleus. Here it is involved in the regulation of multiple genes. Multiple NFAT binding elements are present in the promoter regions of both the Kv1.5 and bcl-2 genes leading to a promotion of cell proliferation and suppressing mitochondrial-dependent apoptosis. Cyclosporin A inhibits calcineurin-ubstrate interactions and VIVITs electively inhibits NFAT activation.
